MNXR119425: parthenolide 3-hydroxylase

Reaction: parthenolide (MNXM1371902) + a reduced flavin (MNXM728238) + O2 (MNXM735438) = 3beta-hydroxyparthenolide (MNXM148649) + an oxidized flavin (MNXM729100) + H2O (WATER)
Not balanced or not checked.
Compounds:
- parthenolide (MNXM1371902; chebi:7939), C15H20O3, charge 0, SMILES C=C1C(=O)O[C@@H]2[C@H]3O[C@]3(C)CC/C=C(\C)CC[C@@H]12
- a reduced flavin (MNXM728238; chebi:62787), C12H11N4O2*, charge 0, SMILES [*]N1C2=CC(C)=C(C)C=C2NC2=C1NC(=O)NC2=O
- O2 (MNXM735438; chebi:15379), O2, charge 0, SMILES O=O
- 3beta-hydroxyparthenolide (MNXM148649; chebi:144561), C15H20O4, charge 0, SMILES C=C1C(=O)O[C@@H]2[C@H]3O[C@]3(C)[C@@H](O)C/C=C(\C)CC[C@@H]12
- an oxidized flavin (MNXM729100; chebi:60531), C12H8N4O2*, charge -1, SMILES [*]N1C2=CC(C)=C(C)C=C2N=C2C(=O)[N-]C(=O)N=C21
- H2O (WATER; mnx:WATER), H2O, charge 0, SMILES [H]O[H]
EC numbers: 1.14.14

The same reaction in each source database:
- MetaCyc RXN-15532 (parthenolide 3-hydroxylase): parthenolide + a reduced [NADPH-hemoprotein reductase] + dioxygen => 3beta-hydroxyparthenolide + an oxidized [NADPH-hemoprotein reductase] + H2O
